Increased, ER binding to DNA (classical pathway)
Key event 1187, AOP-Wiki

Level of organisation: Molecular
Cell type: eukaryotic cell
Component: process estrogen receptor binding (GO:0030331), object deoxyribonucleic acid (CHEBI:16991), action increased
Upstream events: Agonism, Estrogen receptor
Downstream events: Increase, Cell Proliferation (Epithelial Cells); Altered, Gene Expression

Part of:
- Estrogen receptor activation leading to breast cancer (AOP 200, as key event)